Automatic matches of the figure's words to Mus musculus gene names (unchecked): Hk, Pfkm, pk, pc

Caption: Gluconeogenesis is a multistep metabolic process that generates glucose from pyruvate or a related three-carbon compound (lactate) and glutamine. Several reversible steps in gluconeogenesis are catalyzed by the same enzymes used in glycolysis. There are three irreversible steps in the gluconeogenic pathway: (1) conversion of pyruvate to PEP via oxaloacetate, catalyzed by PC and PCK; (2) dephosphorylation of fructose 1,6-bisphosphate by FBP; and (3) dephosphorylation of glucose 6-phosphate by G6PC.
Paper: Cerebral Gluconeogenesis and Diseases. James Yip, et al. Front Pharmacol. 2016;7:521. PMC5209353, F1
Pathway figure: Gluconeogenesis is a multistep metabolic process that generates glucose from pyruvate or a related three-carbon compound (lactate) and glutamine
